Organism: Mus musculus

Receptors in cell-cell communication lists:
Ifnar1 (Interferon alpha/beta receptor 1): listed by ConnectomeDB2025, NicheNet v1, OmniPath ligrecextra; stimulation; PMID 23449591, 32196115, 22410872
Ifnar2 (Interferon alpha/beta receptor 2): listed by ConnectomeDB2025, NicheNet v1, OmniPath ligrecextra; stimulation; PMID 23449591, 32196115, 22410872
Ifnar1+Ifnar2: listed by CellChatDB v2, LIANA mouse consensus; IFN-I signalling; secreted signaling; KEGG: mmu04060

Ligand: Ifne
Protein name: Interferon epsilon